IGBP1: innate immunity interactions
Curated in InnateDB. Organism: Homo sapiens.

- APP interacts with IGBP1 (physical association). protein array, PMID 21832049
- IGBP1 interacts with PPP6C (physical association). two hybrid, PMID 9647778; anti tag coimmunoprecipitation, T cell, T-lymphocyte cell line, PMID 9647778; pull down, PMID 9647778; affinity chromatography technology, PMID 16085932; affinity chromatography technology, PMID 9647778; affinity chromatography technology, PMID 24255178
- PPP2CA interacts with IGBP1 (physical association). anti tag coimmunoprecipitation, T cell, T-lymphocyte cell line, PMID 9647778; two hybrid, PMID 9647778; affinity chromatography technology, PMID 16085932; affinity chromatography technology, PMID 18782753; affinity chromatography technology, PMID 10441131; affinity chromatography technology, PMID 9647778; affinity chromatography technology, PMID 20092282; affinity chromatography technology, PMID 19156129; affinity chromatography technology, PMID 21454489; anti bait coimmunoprecipitation, PMID 23892082; affinity chromatography technology, PMID 24145130
- PPP2CB interacts with IGBP1 (physical association). two hybrid, PMID 9647778; affinity chromatography technology, PMID 18782753; affinity chromatography technology, PMID 19156129
- PPP4C interacts with IGBP1 (physical association). two hybrid, PMID 9647778; affinity chromatography technology, PMID 16085932; affinity chromatography technology, PMID 18715871; affinity chromatography technology, PMID 19156129
- Ubiquitination reaction involving IGBP1 and UBB (ubiquitination reaction). ubiquitinase assay, T cell, T-lymphocyte cell line, PMID 24816145